Pathway figure: Intracellular signaling pathway implicated in the regulation of ENaC activity by bradykinin in the distal nephron
Paper: Direct regulation of ENaC by bradykinin in the distal nephron. Implications for renal sodium handling. Mykola Mamenko, et al. Curr Opin Nephrol Hypertens. ;23(2):122-129. PMC4114036, F1

Caption: Intracellular signaling pathway implicated in the regulation of ENaC activity by bradykinin in the distal nephron. Bold arrows represent signaling pathways supported by direct experimental evidence; thin arrows indicate additional possible mechanisms of regulation. NH2 and COOH demonstrate amino-termini and carboxyl-termini of ENaC subunits, respectively. AA, arachidonic acid; B2R, bradykinin type 2 receptor; CYP, cytochrome P450; EET, epoxyeicosatrienoic acids; ENaC, epithelial Na+ channel, Gq/11, heterotrimeric G protein Q/11 subtype; NO, nitric oxide; PIP2, phosphatidylinositol 4,5-bisphosphate; PLA2, phospholipase A2; PLC, phospholipase C.
